Reaction: Extracellular lipopolysaccharide group O:47 with a short O antigen polysaccharide (MNXM1092142) [side 1] = Extracellular lipopolysaccharide group O:47 with a short O antigen polysaccharide (MNXM1092142) [side 2]
Mass and charge balanced. Transport between compartments.
Compounds:
- Extracellular lipopolysaccharide group O:47 with a short O antigen polysaccharide (MNXM1092142; biggM:LPS47_ST)

The same reaction in each source database:
- BiGG: Extracellular lipopolysaccharide group O:47 with a short O antigen polysaccharide [model boundary] = Extracellular lipopolysaccharide group O:47 with a short O antigen polysaccharide [extracellular]
- BiGG: Extracellular lipopolysaccharide group O:47 with a short O antigen polysaccharide [extracellular] = Extracellular lipopolysaccharide group O:47 with a short O antigen polysaccharide [periplasm]

Names: Lipopolysaccharide with a short O-antigenconsisting of 15 repeat unitsgroup O:47 export; Lipopolysaccharide with a short O-antigen consisting of 15 repeat units group O:47 lpt translocase via ATP binding cassette

Source identifiers: BiGG EX_LPS47_ST_e, BiGG LPS47TST
MetaNetX MNXR156528
